Organism: Homo sapiens

Regulation collected from pathway and interaction resources:
1. IKBKE (Inhibitor of nuclear factor kappa-B kinase subunit epsilon) acts on [this gene product] [HINT, PhosphoPoint, SPIKE; PMID 14743216, 17353931, 17145710]
2. CHUK (Inhibitor of nuclear factor kappa-B kinase subunit alpha) acts on [this gene product] [PhosphoPoint, SPIKE; PMID 14743216, 17145710]
3. MAP3K3 (Mitogen-activated protein kinase kinase kinase 3) acts on [this gene product] [PhosphoPoint, SPIKE; PMID 14743216, 17145710]
4. RIPK3 (Receptor-interacting serine/threonine-protein kinase 3) acts on [this gene product] [PhosphoPoint, SPIKE; PMID 14743216, 17145710]
5. Binding partners, no direction known: DNAJB9 [HPRD, SPIKE; PMID 16169070]; ESR1 [HINT, IntAct; PMID 21182205, 21217774]; EWSR1 [HPRD, SPIKE; PMID 16189514, 16713569]; MOB4 [HPRD, SPIKE; PMID 16169070]; NUDT21 [HPRD, HuRI, IntAct, SPIKE; PMID 16189514, 31515488, 32296183, 17145710]

Intercellular roles and location: ecm, intracellular

Target: MYL6
Identifier: P60660
Protein name: Myosin light polypeptide 6